Type: synthetic organic

Targets:
1.  (pIC50 8.5; plasmodium falciparum d6; [3H]-hypoxanthine incorporation; PMID 22363211)
2.  (pIC50 8.5; plasmodium falciparum nf54; [3H]-hypoxanthine incorporation; PMID 22363211)
3.  (pIC50 8.3; plasmodium falciparum w2; [3H]-hypoxanthine incorporation; PMID 22363211)
4.  (pIC50 8.7; plasmodium falciparum 7g8; [3H]-hypoxanthine incorporation; PMID 22363211)
5.  (pIC50 8.4; plasmodium falciparum k1; [3H]-hypoxanthine incorporation; PMID 22363211)
6.  (pIC50 8.3; plasmodium falciparum tm90c2a; [3H]-hypoxanthine incorporation; PMID 22363211)
7.  (pIC50 8.6; plasmodium falciparum v1/s; [3H]-hypoxanthine incorporation; PMID 22363211)

Ligand: naphthoquine